A lipid-related gene of Saccharomyces cerevisiae S288c (LIPID MAPS Proteome Database).

Function: Involved in cell wall organization and biosynthesis. {ECO:0000269 PubMed:10775354, ECO:0000269 PubMed:11748726, ECO:0000269 PubMed:17024473}.
Ptm: The GPI-anchor is attached to the protein in the endoplasmic reticulum and serves to target the protein to the cell surface. There, the glucosamine-inositol phospholipid moiety is cleaved off and the GPI-modified mannoprotein is covalently attached via its lipidless GPI glycan remnant to the 1,6-beta-glucan of the outer cell wall layer.
Similarity: Belongs to the SRP1/TIP1 family
Similarity: Belongs to the SRP1/TIP1 family. {ECO:0000305}.
Subcellular Location: Secreted, cell wall. Membrane; Lipid-anchor, GPI-anchor. Note=Covalently-linked GPI-modified cell wall protein (GPI-CWP), enriched at bud sites and their neighborhood.
GO function: glucosidase activity (ISS)
GO process: fungal-type cell wall organization (IGI); metabolic process (ISS)
GO component: anchored component of membrane (IEA); extracellular region (IDA); fungal-type cell wall (IDA)

The entry described above is HPF1, Hpf1p (Saccharomyces cerevisiae S288c).